Candidate Homo sapiens genes, from OCR of the figure and alias matching: CCL2, IL6, TLR2, TLR4, IL6R, CCR2, MTOR

Caption: Figure 3. Schematic diagram of signaling pathways for tumor-derived factors contributing to macrophage polarization via induction of autophagy. Expression of IL6 and CCL2 in the tumor microenvironment is regulated in a reciprocal manner. Induction of autophagy triggered by binding of IL6 and CCL2 to IL6R (interleukin 6 receptor) and CCR2 (chemokine [C–C motif] receptor 2), respectively, is essential for macrophage polarizaton to the M2 phenotype. Following binding to TLR2, the hepatoma-derived factors are able to stimulate macrophage polarization to the M2 phenotype by controlling NFKB homeostasis through selective autophagy. Moreover, M2 macrophages can be induced by autophagy triggered by LPS or bacteria, which is modulated by the MTOR pathway via activation of TLR4.
Paper: Autophagy-mediated regulation of macrophages and its applications for cancer. Peiwen Chen, et al. Autophagy. 2014 Feb;10(2):192-200. PMC5396097
Pathway figure: Autophagy-mediated regulation of macrophages and its applications for cancer
